Regulon: FMN regulon
Species: Streptococcus dysgalactiae subsp. equisimilis GGS_124
Database: RegPrecise 3
Biological process: Riboflavin biosynthesis
Effector: Flavin mononucleotide
Regulator family: RF00050
Regulog: FMN - Streptococcaceae
Regulator type: RNA regulatory element
Size: 2 genes in 1 operons
Method: comparative genomics reconstruction; positions are relative to the first gene's start codon

Regulated operons:
Operon ribU-SP_0489
  Element: AGTGTCTTCAGGGCA... at -202 (score 119.9)
  ribU (SDEG_0423): Substrate-specific component RibU of riboflavin ECF transporter
  SP_0489 (SDEG_0424): Membrane-associated phospholipid phosphatase
